Inner membrane protein YghB (yghB, b3009, UniProt P0AA60)

Organism: Escherichia coli K-12 MG1655
General function: transmembrane transport
Specific function: May be a membrane transporter required for proton motive force (PMF)-dependent drug efflux. Required, with YqjA, for the proper export of certain periplasmic amidases and, possibly, other Tat substrates. May play a role in determining membrane lipid composition.

Gene Ontology
Function: FtsZ-dependent cytokinesis; integral component of plasma membrane; transmembrane transport; transmembrane transporter activity